Type: protein
Organism: Homo sapiens

Curated causal relations that act on it:
1. MAPK1 (Mitogen-activated protein kinase 1) acts, with unknown effect, on [this protein] by phosphorylation at Thr394 (SGLPPPRtAMLDGNY), Ser434 (LTLASERsSPQRKSQ), Ser435 (TLASERSsPQRKSQR).
  Evidence (PMID 12175859; in vitro): Here, we have identified phosphorylation sites on the human ρ1 GABA receptor for six protein kinases widely expressed in the brain: protein kinase C (PKC); cAMP‐dependent protein kinase (PKA); calmodulin‐dependent kinase (CaMKII); casein kinase (CKII); mitogen‐activated protein kinase (MAPK); and cGMP‐dependent protein kinase (PKG). From these data we conclude that T373 is the predominant site of phosphorylation, with a low level of phosphorylation at S413 and/or S414.An extensive functional analysis comparing wild type 1 receptors and receptors with select or multiple phosphorylation sites removed as well as pharmacological manipulation of five kinase pathways failed to reveal any functional effects of phosphorylation
  Evidence (PMID 12175859; in vitro): Here, we have identified phosphorylation sites on the human ρ1 GABA receptor for six protein kinases widely expressed in the brain: protein kinase C (PKC); cAMP‐dependent protein kinase (PKA); calmodulin‐dependent kinase (CaMKII); casein kinase (CKII); mitogen‐activated protein kinase (MAPK); and cGMP‐dependent protein kinase (PKG). From these data we conclude that T373 is the predominant site of phosphorylation, with a low level of phosphorylation at S413 and/or S414. An extensive functional analysis comparing wild type 1 receptors and receptors with select or multiple phosphorylation sites removed as well as pharmacological manipulation of five kinase pathways failed to reveal any functional effects of phosphorylation
2. PRKACA (cAMP-dependent protein kinase catalytic subunit alpha) acts, with unknown effect, on [this protein] by phosphorylation at Ser444 (QRKSQRSsYVSMRID), Ser443 (PQRKSQRsSYVSMRI).
  Evidence (PMID 12175859; in vitro): Here, we have identified phosphorylation sites on the human ρ1 GABA receptor for six protein kinases widely expressed in the brain: protein kinase C (PKC); cAMP‐dependent protein kinase (PKA); calmodulin‐dependent kinase (CaMKII); casein kinase (CKII); mitogen‐activated protein kinase (MAPK); and cGMP‐dependent protein kinase (PKG). These data, indicate that S422 and/or S423 are the major sites of PKA-mediated phosphorylation of the 1 GABA receptor.An extensive functional analysis comparing wild type 1 receptors and receptors with select or multiple phosphorylation sites removed as well as pharmacological manipulation of five kinase pathways failed to reveal any functional effects of phosphorylation
3. PRKCA (Protein kinase C alpha type) acts, with unknown effect, on [this protein] by phosphorylation at Ser444 (QRKSQRSsYVSMRID), Ser443 (PQRKSQRsSYVSMRI), Ser440 (RSSPQRKsQRSSYVS), Ser447 (SQRSSYVsMRIDTHA).
  Evidence (PMID 12175859; in vitro): Here, we have identified phosphorylation sites on the human ρ1 GABA receptor for six protein kinases widely expressed in the brain: protein kinase C (PKC); cAMP‐dependent protein kinase (PKA); calmodulin‐dependent kinase (CaMKII); casein kinase (CKII); mitogen‐activated protein kinase (MAPK); and cGMP‐dependent protein kinase (PKG). The PKC family contains 12 identified mammalian isoenzymes that are universally expressed in all cells and tissues and generally have a cytosolic distributionExamination of two groups of serine and threonine mutations (Fig. 3A, lanes 2 and 3) enabled us to localize the phosphorylation to four specific residues at positions 419, 422, 423, and 426. Fig. 3B shows the levels of phosphorylation with different combinations of the four mutations. Elimination of all four serines completely eliminated phosphorylation (Fig. 3B, lane 1).An extensive functional analysis comparing wild type 1 receptors and receptors with select or multiple phosphorylation sites removed as well as pharmacological manipulation of five kinase pathways failed to reveal any functional effects of phosphorylation
4. PRKG1 (cGMP-dependent protein kinase 1) acts, with unknown effect, on [this protein] by phosphorylation at Ser443 (PQRKSQRsSYVSMRI), Ser444 (QRKSQRSsYVSMRID).
  Evidence (PMID 12175859; in vitro): Here, we have identified phosphorylation sites on the human ρ1 GABA receptor for six protein kinases widely expressed in the brain: protein kinase C (PKC); cAMP‐dependent protein kinase (PKA); calmodulin‐dependent kinase (CaMKII); casein kinase (CKII); mitogen‐activated protein kinase (MAPK); and cGMP‐dependent protein kinase (PKG). The 1 IC-loop does not have consensus sequences for PKG, but we found that this enzyme phosphorylated the same sites as PKA: S422, S423 (Fig. 5A).An extensive functional analysis comparing wild type 1 receptors and receptors with select or multiple phosphorylation sites removed as well as pharmacological manipulation of five kinase pathways failed to reveal any functional effects of phosphorylation

Regulated entity: GABRR1
Identifier: P24046
Protein name: Gamma-aminobutyric acid receptor subunit rho-1